Comprehensive Review: Unveiling the Pro-Oncogenic Roles of IL-1ß and PD-1/PD-L1 in NSCLC Development and Targeting Their Pathways for Clinical Management
Comprehensive Review: Unveiling the Pro-Oncogenic Roles of IL-1ß and PD-1/PD-L1 in NSCLC Development and Targeting Their Pathways for Clinical Management. Dani Ran Castillo, et al. Int J Mol Sci. 2023 Jul;24(14):11547. PMC10380530, F1

Mechanism of the IL-1β pathway and its downstream effects. Legend: GSDMD—gasdermin D; IRAK—IL-1 receptor-associated kinase; MYD88—myeloid differentiation primary response 88; TRAF6—tumor necrosis factor receptor associated factor 6; MAPK—mitogen-activated protein kinase; IkB—inhibitor of nuclear factor kappa B; NF-kB (nuclear factor kappa B); AP-1—activator protein 1.

Text mining of the figure suggests these Homo sapiens genes: IRAK3, IRAK4, IRAK2, IRAK1, TRAF6, MYD88, GSDMD
